# 3-Cresol + Oxygen + NADH + H+ <=> 3-Hydroxybenzyl alcohol + NAD+ + H2O
KEGG reaction R07665

[Equation]
3-Cresol + Oxygen + NADH + H+ <=> 3-Hydroxybenzyl alcohol + NAD+ + H2O

[Compounds]
H2O (C00001, H2O)
NAD+ (C00003, C21H28N7O14P2)
NADH (C00004, C21H29N7O14P2)
Oxygen (C00007, O2)
H+ (C00080, H)
3-Cresol (C01467, C7H8O)
3-Hydroxybenzyl alcohol (C03351, C7H8O2)

[Substrate-product pairs]
NAD+ / NADH (RC00001)
3-Cresol / 3-Hydroxybenzyl alcohol (RC00269)

[Pathways]
Toluene degradation (map00623)
Microbial metabolism in diverse environments (map01120)
Degradation of aromatic compounds (map01220)

[Enzymes]
(EC 1.14.13.-)

[Comment]
xylenol methylhydroxylase
